ltk (ZFIN:ZDB-GENE-030616-115)
Organism: Danio rerio
Type: Gene Ontology causal activity model

Annotated activities:
- ltk acts causally upstream of or within maintenance of cell number [mutant phenotype: PMID 26801003]
- ltk acts causally upstream of or within pigment cell development [mutant phenotype: PMID 26801003]
- ltk acts causally upstream of or within developmental pigmentation [mutant phenotype: PMID 23737760]
- ltk acts causally upstream of or within regulation of developmental pigmentation [mutant phenotype: PMID 23821036]
- ltk acts causally upstream of or within melanocyte migration [mutant phenotype: PMID 24173565]
- ltk acts causally upstream of or within pigmentation [mutant phenotype: PMID 9007256]
- ltk acts causally upstream of or within iridophore differentiation [mutant phenotype: PMID 25535837]
- ltk acts causally upstream of or within melanocyte differentiation [mutant phenotype: PMID 24173565]